Organism: Homo sapiens
Source: Vesiclepedia, tissue

Members (85):
- A2M, AASDH, ACTB, ACTN4, AHSG, ALB, ALDOA, ALPP, ANXA2, ANXA5, ANXA6, APOB, APOE, APOM, ARAP2, ART4, ATP1A1, B2M, BASP1, BMS1, C3, C9, CD59, CHM, CLTC, COL12A1, EEF2, ENO1, F3, F5, FGB, FLNA, FLNB, FN1, FSCN1, GAPDH, GLP2R, GNAI2, GNB1, GNG12, H1-3, H2BC5, HBD, HMCN1, HSP90AA1, HSP90AB1, HSPA8, HSPB1, HSPE1, ITGA3
- ITGB1, KRT1, KRT10, KRT9, LDHB, LGALS1, LHCGR, MFGE8, MIF, MSN, NCL, NME2, NRG1, PARK7, PGAM1, PGK1, PKM, PRDX1, PTGFRN, RUVBL2, S100A11, SERPINA1, SLC16A3, SLC2A1, SPACDR, STARD13, SYN1, THBS1, TPI1, TRRAP, UBAC2, VEPH1, VIM, YWHAB, YWHAE

Category: Placenta